A schematic diagram showing the possible metabolic pathway for the synthesis of oxindole and 5-OHi
5-hydroxyindole causes convulsions and increases transmitter release in the CA1 region of the rat hippocampus. Guido Mannaioni, et al. Br J Pharmacol. 2003 Jan;138(1):245-253. PMC1573633, F1

A schematic diagram showing the possible metabolic pathway for the synthesis of oxindole and 5-OHi. Formation of indole from tryptophan requires gut bacteria. The diagram also shows the possible metabolism of indole into kynurenine.
